Data on one enzyme class from the literature (BRENDA)

Natural substrates and products:
- 2-Hydroxycyclohexan-1-one + NADPH + O2 -> ? (enzyme in the oxidation pathway of trans-cyclohexan-1,2-diol to adipate, enzyme activity is induced by trans-cyclohexan-1,2-diol); Acinetobacter sp. [Davey 1977]

Substrates and products:
- 2-hydroxycyclohexan-1-one + NADPH + O2 -> 1-oxa-2-oxo-7-hydroxycycloheptane + NADP+ + H2O (product: 1-oxa-2-oxo-7-hydroxycycloheptane spontaneously rearranges to yield 6-oxohexanoate); Acinetobacter sp., Acinetobacter sp. TD63, Acinetobacter sp. NCIB 9871 [Davey 1977]
- 2-Methylcyclohexanone + NADPH + O2 -> ?; Acinetobacter sp., Acinetobacter sp. TD63, Acinetobacter sp. NCIB 9871 [Davey 1977]
- 3-Methylcyclohexanone + NADPH + O2 -> ?; Acinetobacter sp., Acinetobacter sp. TD63, Acinetobacter sp. NCIB 9871 [Davey 1977]
- 4-Methylcyclohexanone + NADPH + O2 -> ?; Acinetobacter sp., Acinetobacter sp. TD63, Acinetobacter sp. NCIB 9871 [Davey 1977]
- Cyclohexanone + NADPH + O2 -> ?; Acinetobacter sp., Acinetobacter sp. TD63, Acinetobacter sp. NCIB 9871 [Davey 1977]

Cofactors:
- NADPH; Acinetobacter sp. [Davey 1977]

KM:
- 0.0053 mM for NADPH; Acinetobacter sp. [Davey 1977]
- 0.0062 mM for 2-Hydroxycyclohexan-1-one; Acinetobacter sp. [Davey 1977]

Enzyme: EC 1.14.13.66: 2-hydroxycyclohexanone 2-monooxygenase.
Synonyms: 2-Hydroxycyclohexan-1-one monooxygenase, Oxygenase, 2-hydroxycyclohexanone 2-mono-
Protein:
- TD63; Acinetobacter sp., Acinetobacter sp. TD63 [Davey 1977]

References:
[Davey 1977] Davey, J.F.; Trudgill, P.W. The metabolism of trans-cyclohexan-1,2-diol by an Acinetobacter species (1977), Eur. J. Biochem., 74, 115-127.